Membrane bioenergetics in Bacillus subtilis subsp. subtilis str. 168
Subsystem of iYO844, a genome-scale metabolic model of Bacillus subtilis subsp. subtilis str. 168. It holds 15 reactions and 46 genes.

1. Formate dehydrogenase, EC 1.2.1.2
   Formate + NAD+ → CO2 + NADH  (cytosol)
   Genes: (fdhD and yjgC) or (fdhD and yrhE) or (fdhD and yoaE)

2. ATP synthase (four protons for one ATP), EC 3.6.3.14
   ADP [cytosol] + 4 H+ [extracellular space] + Phosphate [cytosol] ⇌ ATP [cytosol] + H2O [cytosol] + 3 H+ [cytosol]
   Genes: atpI and atpB and atpE and atpF and atpH and atpA and atpG and atpD and atpC

3. Flavin reductase, EC 1.5.1.41, 1.5.1.30
   H+ + NADPH + Riboflavin → NADP+ + Reduced riboflavin  (cytosol)
   Genes: nfrAA or nfrAB or hypO

4. FMN reductase  NADPH dependent
   FMN + H+ + NADPH → Flavin mononucleotide reduced + NADP+  (cytosol)
   Genes: nfrAA

5. Heme O synthase, EC 2.5.1.-
   Farnesyl diphosphate + H2O + Protoheme C34H30FeN4O4 → H+ + Heme O C49H56FeN4O5 + Diphosphate  (cytosol)
   Genes: ctaB or ctaO

6. Heme A synthase, EC 1.3
   H2O + Heme O C49H56FeN4O5 → 4 H+ + Heme A C49H55FeN4O6  (cytosol)
   Genes: ctaA

7. L lactate dehydrogenase  2 Hydroxybutanoic acid, EC 1.1.1.27
   2 Hydroxybutyrate + NAD+ ⇌ 2-Oxobutanoate + H+ + NADH  (cytosol)
   Genes: lctE

8. L-lactate dehydrogenase, EC 1.1.1.27
   L-Lactate + NAD+ ⇌ H+ + NADH + Pyruvate  (cytosol)
   Genes: lctE

9. Thioredoxin reductase (NADPH), EC 1.8.1.9, 1.6.4.5
   H+ + NADPH + Oxidized thioredoxin → NADP+ + Reduced thioredoxin  (cytosol)
   Genes: trxB or trxBB or ffoR

10. Cytochrome c reductase  menaquinol 7 3 protons
   2 Ferricytochrome c C42H50FeN8O6S2 [cytosol] + H+ [cytosol] + Menaquinol 7 [cytosol] → 2 Ferrocytochrome c C42H50FeN8O6S2 [cytosol] + 3 H+ [extracellular space] + Menaquinone 7 [cytosol]
   Genes: qcrA and qcrB and qcrC

11. Cytochrome c oxidase  He   2, EC 1.9.3.1
   2 Ferrocytochrome c C42H50FeN8O6S2 [cytosol] + 6 H+ [cytosol] + 0.5 O2 [cytosol] → 2 Ferricytochrome c C42H50FeN8O6S2 [cytosol] + H2O [cytosol] + 4 H+ [extracellular space]
   Genes: ctaC and ctaD and ctaE and ctaF

12. NADH dehydrogenase  Menaquinone 7  no proton
   H+ + Menaquinone 7 + NADH → Menaquinol 7 + NAD+  (cytosol)
   Genes: yutJ or ndh or yumB

13. Menaquinol oxidase  71 protons
   2 H+ [cytosol] + Menaquinol 7 [cytosol] + 0.5 O2 [cytosol] → H2O [cytosol] + 2 H+ [extracellular space] + Menaquinone 7 [cytosol]
   Genes: (ythA and ythB) or (cydA and cydB)

14. Menauinol oxidase  72 protons
   4 H+ [cytosol] + Menaquinol 7 [cytosol] + 0.5 O2 [cytosol] → H2O [cytosol] + 4 H+ [extracellular space] + Menaquinone 7 [cytosol]
   Genes: qoxA and qoxB and qoxC and qoxD

15. Nitrate reductase
   2 H+ [cytosol] + Menaquinol 7 [cytosol] + Nitrate [cytosol] → H2O [cytosol] + 2 H+ [extracellular space] + Menaquinone 7 [cytosol] + Nitrite [cytosol]
   Genes: (nasB and nasC) or (narG and narH and narJ)